Curated chemical-gene interactions, Comparative Toxicogenomics Database
Organism: Homo sapiens

The compound results in increased expression of protein:
- F3 (PMID 25569083)

Compound: 4-amino-7-phenylpyrazol(3,4-d)pyrimidine (MeSH C509621)
